MNXR197177: RXN-9562.c

Reaction: butanal (MNXM1017) + 4-hydroxy-5-methyl-3-2H-furanone (MNXM1370624) = (2E)-2-butylidene-4-hydroxy-5-methyl-3(2H)-furanone (MNXM9402) + H2O (WATER)
Mass and charge balanced.
Compounds:
- butanal (MNXM1017; chebi:15743), C4H8O, charge 0, SMILES CCCC=O
- 4-hydroxy-5-methyl-3-2H-furanone (MNXM1370624; seedM:cpd15486), C5H6O3, charge 0, SMILES CC1OC=C(O)C1=O
- (2E)-2-butylidene-4-hydroxy-5-methyl-3(2H)-furanone (MNXM9402; metacycM:CPD-10208), C9H12O3, charge 0, SMILES CCC/C=C1/OC(C)=C(O)C1=O
- H2O (WATER; mnx:WATER), H2O, charge 0, SMILES [H]O[H]

The same reaction in each source database:
- ModelSEED rxn25667 (RXN-9562.c): H+ + Butanal + 4-hydroxy-5-methyl-3-2H-furanone = H2O + (2E)-2-butylidene-4-hydroxy-5-methyl-3(2H)-furanone
